Organism: Shewanella denitrificans (strain OS217 / ATCC BAA-1090 / DSM 15013)

Sub-pathway: D-glyceraldehyde 3-phosphate and acetaldehyde from 2-deoxy-alpha-D-ribose 1-phosphate
Step 1 of 2: Phosphopentomutase, gene deoB (Sden_1027), UniProt Q12QG1, EC 5.4.2.7
  2-deoxy-alpha-D-ribose 1-phosphate = 2-deoxy-D-ribose 5-phosphate [RHEA:27658]
  alpha-D-ribose 1-phosphate = D-ribose 5-phosphate [RHEA:18793]
  Cofactors: Mn(2+)
  Location: Cytoplasm
  Function: Isomerase that catalyzes the conversion of deoxy-ribose 1-phosphate (dRib-1-P) and ribose 1-phosphate (Rib-1-P) to deoxy-ribose 5-phosphate (dRib-5-P) and ribose 5-phosphate (Rib-5-P), respectively.
  Evidence for the pathway: by sequence model

Pathway: 2-deoxy-D-ribose 1-phosphate degradation (carbohydrate degradation) in Shewanella denitrificans (strain OS217 / ATCC BAA-1090 / DSM 15013).
